Organism: Pseudomonas aeruginosa PAO1
Location: Cytoplasmic Membrane
General function: transport
Specific function: transporter activity

Gene Ontology
Component: membrane
Function: transporter activity
Process: transport

Protein: probable permease of ABC transporter (PA3837)